Pon1 (MGI:MGI:103295)
Organism: Mus musculus
Type: Gene Ontology causal activity model

Annotated activities:
- Pon1 has arylesterase activity [mutant phenotype: PMID 9685159]
- Pon1 has high-density lipoprotein particle binding [author statement supported by traceable reference: PMID 10393212]
- Pon1 acts causally upstream of or within blood circulation [author statement supported by traceable reference: PMID 10393212]
- Pon1 acts causally upstream of or within response to toxic substance [mutant phenotype: PMID 9685159]
- Pon1 acts causally upstream of or within cholesterol metabolic process [author statement supported by traceable reference: PMID 10393212]